EC 4.2.3.135: DELTA6-protoilludene synthase (BRENDA)
Reaction: (2E,6E)-farnesyl diphosphate = DELTA6-protoilludene + diphosphate
Class: Lyases > Carbon-oxygen lyases > Acting on phosphates
Synonyms: 6-protoilludene synthase, Omp6, protoilludene synthase
MetaCyc pathways: 6'-dechloromelleolide F biosynthesis

Engels, B.; Heinig, U.; Grothe, T.; Stadler, M.; Jennewein, S. Cloning and characterization of an Armillaria gallica cDNA encoding protoilludene synthase, which catalyzes the first committed step in the synthesis of antimicrobial melleolides (2011), J. Biol. Chem., 286, 6871-6878.
Organisms: Armillaria gallica
Substrates and products: (2E,6E)farnesyl diphosphate -> 6-protoilludene + diphosphate
Metals and ions: Mg2+ (highest activity in the presence of 5 mM MgCl2); MnCl2 (inhibits activity)
Inhibitors (-): ethanol (5% ethanol causes strongly reduced activity)
KM: 0.00053 mM for (2E,6E)farnesyl diphosphate (pH 7.2, 22°C)
Function: metabolism (6-protoilludene is the exclusive reaction product of protoilludene synthase)
Molecular weight: 45000 Da (calculated from cDNA)
pH optimum: 7.2
Temperature optimum: 22 °C
pH stability: 5.8 (only 50% activity); 8.5 (only 50% activity)
Thermal stability: 35 °C (nearly complete loss of activity above 35°C)
Cloning: expressed in Escherichia coli
Names used: protoilludene synthase

Quin, M.; Wawrzyn, G.; Schmidt-Dannert, C. Purification, crystallization and preliminary X-ray diffraction analysis of Omp6, a protoilludene synthase from Omphalotus olearius (2013), Acta Crystallogr. Sect. F, 69, 574-577.
Organisms: Omphalotus olearius
Substrates and products: (2E,6E)-farnesyl diphosphate -> DELTA6-protoilludene + diphosphate (product: single product)
Subunits: x * 40000, SDS-PAGE, x * 41070, calculated
Molecular weight: 40000 Da (x * 40000, SDS-PAGE, x * 41070, calculated); 41070 Da (x * 40000, SDS-PAGE, x * 41070, calculated)
Crystal structure: to 2.9 A resolution, space group P21
Cloning: expression in Escherichia coli
Names used: Omp6

Quin, M.; Flynn, C.; Wawrzyn, G.; Choudhary, S.; Schmidt-Dannert, C. Mushroom hunting by using bioinformatics: Application of a predictive framework facilitates the selective identification of sesquiterpene synthases in Basidiomycota (2013), ChemBioChem, 14, 2480-2491.
Organisms: Stereum hirsutum
Reaction and mechanism: (2E,6E)-farnesyl diphosphate = DELTA6-protoilludene + diphosphate (1,11-ring closure of (2E,6E)-farnsyl diphosphate yields a highly reactive trans-humulyl carbocation. A 1,2-hydride shift followed by further ring closures results in the protoilludyl cation, which undergoes a final deprotonation to give DELTA6-protoilludene)
Substrates and products: (2E,6E)-farnesyl diphosphate -> DELTA6-protoilludene + diphosphate (product: main product for isoforms 25180, 64702, 73029. Isoforms 64702 and 73029 appear to be less specific than other previously described DELTA6-protoilludene synthases, and are capable of simultaneously producing a 1,10-cyclization-derived scaffold, beta-elemene, when expressed in a heterologous host)
KM: 0.00152 mM for (2E,6E)-farnesyl diphosphate (isoform 73029, pH 8.0, 21°C); 0.00191 mM for (2E,6E)-farnesyl diphosphate (isoform 64702, pH 8.0, 21°C); 0.00502 mM for (2E,6E)-farnesyl diphosphate (isoform 25180, pH 8.0, 21°C)
kcat: 0.0037 s-1 for (2E,6E)-farnesyl diphosphate (isoform 64702, pH 8.0, 21°C); 0.0044 s-1 for (2E,6E)-farnesyl diphosphate (isoform 25180, pH 8.0, 21°C); 0.0063 s-1 for (2E,6E)-farnesyl diphosphate (isoform 73029, pH 8.0, 21°C)
kcat/KM: 0.889 mM-1 s-1 for (2E,6E)-farnesyl diphosphate (isoform 25180, pH 8.0, 21°C); 1.951 mM-1 s-1 for (2E,6E)-farnesyl diphosphate (isoform 64702, pH 8.0, 21°C); 4.284 mM-1 s-1 for (2E,6E)-farnesyl diphosphate (isoform 73029, pH 8.0, 21°C)

Quin, M.; Michel, S.; Schmidt-Dannert, C. Moonlighting metals insights into regulation of cyclization pathways in fungal DELTA6-protoilludene sesquiterpene synthases (2015), ChemBioChem, 16, 2191-2199 .
Organisms: Omphalotus olearius, Stereum hirsutum
Reaction and mechanism: (2E,6E)-farnesyl diphosphate = DELTA6-protoilludene + diphosphate (in the presence of Ca2+, DELTA6-protoilludene synthases catalyze diverse cyclization reactions. DELTA6-Protoilludene and (E)-beta-caryophyllene result from a 1,11 cyclization of (2E,6E)-farnesyl diphosphate following metal ion mediated ionization. The intermediate trans-humulyl cation may undergo a hydride shift followed by two cyclizations and a deprotonation to yield DELTA6-protoilludene. Proposed mechanisms for sesquiterpene production by DELTA6-protoilludene synthases, overview) [Stereum hirsutum]; (2E,6E)-farnesyl diphosphate = DELTA6-protoilludene + diphosphate (in the presence of Ca2+, DELTA6-protoilludene synthases catalyze diverse cyclization reactions. DELTA6-Protoilludene and (E)-beta-caryophyllene result from a 1,11 cyclization of (2E,6E)-FPP following metal ion mediated ionization. The intermediate trans-humulyl cation may undergo a hydride shift followed by two cyclizations and a deprotonation to yield DELTA6-protoilludene. Proposed mechanisms for sesquiterpene production by DELTA6-protoilludene synthases, overview) [Omphalotus olearius]; (2E,6E)-farnesyl diphosphate = DELTA6-protoilludene + diphosphate (in the presence of Ca2+, DELTA6-protoilludene synthases catalyze diverse cyclization reactions. DELTA6-Protoilludene and (E)-beta-caryophyllene result from a 1,11-cyclization of (2E,6E)-farnesyl diphosphate following metal ion mediated ionization. The intermediate trans-humulyl cation may undergo a hydride shift followed by two cyclizations and a deprotonation to yield DELTA6-protoilludene. Proposed mechanisms for sesquiterpene production by DELTA6-protoilludene synthases, overview) [Stereum hirsutum]
Natural substrates and products: (2E,6E)-farnesyl diphosphate -> DELTA6-protoilludene + diphosphate [Omphalotus olearius, Stereum hirsutum]
Substrates and products: in the presence of Ca2+, DELTA6-protoilludene synthases catalyze diverse cyclization reactions. DELTA6-Protoilludene and (E)-beta-caryophyllene result from a 1,11 cyclization of (2E,6E)-farnesyl diphosphate following metal ion mediated ionization. The intermediate trans-humulyl cation may undergo a hydride shift followed by two cyclizations and a deprotonation to yield DELTA6-protoilludene. Diphosphate enzyme-coupled spectrophotometric assay [Stereum hirsutum]; in the presence of Ca2+, DELTA6-protoilludene synthases catalyze diverse cyclization reactions. DELTA6-Protoilludene and (E)-beta-caryophyllene result from a 1,11 cyclization of (2E,6E)-FPP following metal ion mediated ionization. The intermediate trans-humulyl cation may undergo a hydride shift followed by two cyclizations and a deprotonation to yield DELTA6-protoilludene. Diphosphate enzyme-coupled spectrophotometric assay [Omphalotus olearius]; in the presence of Ca2+, DELTA6-protoilludene synthases catalyze diverse cyclization reactions. DELTA6-Protoilludene and (E)-beta-caryophyllene result from a 1,11-cyclization of (2E,6E)-farnesyl diphosphate following metal ion mediated ionization. The intermediate trans-humulyl cation may undergo a hydride shift followed by two cyclizations and a deprotonation to yield DELTA6-protoilludene Diphosphate enzyme-coupled spectrophotometric assay [Stereum hirsutum]
Metals and ions: Ca2+ (activates, about 50% activity as compared to Mn2+, Stehi25180) [Stereum hirsutum]; Ca2+ (activates, about 60% activity as compared to Mg2+, Omp6) [Omphalotus olearius]; Ca2+ (activates, about 60% activity as compared to Mn2+, Stehi64702) [Stereum hirsutum]; Ca2+ (activates, about 80% activity as compared to Mn2+, Stehi73029) [Stereum hirsutum]; Ca2+ (activates, low activity with Ca2+ as compared to Mg2+, Omp7) [Omphalotus olearius]; Co2+ (activates, about 30-40% activity as compared to Mg2+, Omp6) [Omphalotus olearius]; Co2+ (activates, about 40% activity as compared to Mn2+, Stehi73029) [Stereum hirsutum]; Co2+ (activates, about 50% activity as compared to Mn2+, Stehi64702) [Stereum hirsutum]; Co2+ (activates, low activity with Co2+ as compared to Mg2+, Omp7) [Omphalotus olearius]; Co2+ (activates, low activity with Co2+ as compared to Mn2+, Stehi25180) [Stereum hirsutum]; Mg2+ (activates, about 50% activity as compared to Mn2+, Stehi25180) [Stereum hirsutum]; Mg2+ (activates, about 70-80% activity as compared to Mn2+, Stehi64702) [Stereum hirsutum]; Mg2+ (activates, about 90% activity as compared to Mn2+, Stehi73029) [Stereum hirsutum]; Mg2+ (activates, preferred divalent metal ion) [Omphalotus olearius]; Mg2+ (required, preferred divalent metal ion, Omp7) [Omphalotus olearius]; Mn2+ (activates, about 70% activity as compared to Mg2+, Omp6) [Omphalotus olearius]; Mn2+ (activates, preferred divalent metal ion, Stehi25180) [Stereum hirsutum]; Mn2+ (activates, preferred divalent metal ion, Stehi64702) [Stereum hirsutum]; Mn2+ (activates, preferred divalent metal ion, Stehi73029) [Stereum hirsutum]; Mn2+ (activates, results in about 70% of the activity compared to Mg2+, Omp7) [Omphalotus olearius]; DELTA6-protoilludene synthases are catalytically functional with a range of metal ions. Sesquiterpene synthases typically bind the divalent metal cations Mg2+ and Mn2+ to ionize the pyrophosphate of (2E,6E)-farnesyl diphosphate, exploration of metal ion dependencies of different DELTA6-protoilludene synthases, overview. Metal-dependent ionization results in the release of the diphosphate moiety from farnesyl diphosphate ((2E,6E)-FPP) leading to either a 1,11- or 1,10-cyclization of the primary carbocation. A 1,11 cyclization leads to the trans-humulyl cation, a 1,10-cyclization of the primary carbocation leads to the (E,E)-germacradienyl cation. Further hydride shifts and cyclizations results in final sesquiterpene products [Stereum hirsutum]; DELTA6-protoilludene synthases are catalytically functional with a range of metal ions. Sesquiterpene synthases typically bind the divalent metal cations Mg2+ and Mn2+ to ionize the pyrophosphate of (2E,6E)-farnesyl diphosphate, exploration of metal ion dependencies of different DELTA6-protoilludene synthases, overview. Metal-dependent ionization results in the release of the diphosphate moiety from farnesyl diphosphate ((2E,6E)-FPP) leading to either a 1,11- or 1,10-cyclization of the primary carbocation. A 1,11-cyclization leads to the trans-humulyl cation, a 1,10-cyclization of the primary carbocation leads to the (E,E)-germacradienyl cation. Further hydride shifts and cyclizations results in final sesquiterpene products [Omphalotus olearius, Stereum hirsutum]; Ni2+ (activates, about 20% activity as compared to Mg2+, Omp6) [Omphalotus olearius]; Ni2+ (activates, low activity as compared to Mn2+, Stehi73029) [Stereum hirsutum]; Ni2+ (activates, low activity with Ni2+ as compared to Mg2+, Omp7) [Omphalotus olearius]; Ni2+ (activates, low activity with Ni2+ as compared to Mn2+, Stehi25180) [Stereum hirsutum]; Ni2+ (activates, low activity with Ni2+ as compared to Mn2+, Stehi64702) [Stereum hirsutum]
Function: metabolism (in the presence of Ca2+, DELTA6-protoilludene synthases catalyze diverse cyclization reactions. DELTA6-Protoilludene and (E)-beta-caryophyllene result from a 1,11 cyclization of (2E,6E)-farnesyl diphosphate ((2E,6E)-FPP) following metal ion mediated ionization. The intermediate trans-humulyl cation may undergo a hydride shift followed by two cyclizations and a deprotonation to yield DELTA6-protoilludene. Alternatively, a direct 2,10 cyclization of the trans-humulyl cation leads to (E)-beta-caryophyllene. On the other hand, beta-elemene, 4,11-selinadiene, beta-selinene and alpha-selinene are derived from a 1,10 cyclization of (2E,6E)-FPP. A direct deprotonation of the intermediate (E,E)-germacradienyl cation results in germacrene A. beta-Elemene is the heat-induced Cope rearrangement product. A 2,7 cyclization of the (E,E)-germacradienyl cation is followed by deprotonation yields 4,11-selinadiene. Finally, a hydride shift, followed by a 2,7 cyclization of the (E,E)-germacradienyl cation and deprotonation leads to beta-selinene and alpha-selinene. Therefore DELTA6-protoilludene synthases are capable of catalyzing simultaneously a 1,10 and a 1,11 cyclization in the presence of an alternative metal ion) [Omphalotus olearius, Stereum hirsutum]; metabolism (in the presence of Ca2+, DELTA6-protoilludene synthases catalyze diverse cyclization reactions. DELTA6-Protoilludene and (E)-beta-caryophyllene result from a 1,11 cyclization of (2E,6E)-farnesyl diphosphate ((2E,6E)-FPP) following metal ion mediated ionization. The intermediate trans-humulyl cation may undergo a hydride shift followed by two cyclizations and a deprotonation to yield DELTA6-protoilludene. Alternatively, a direct 2,10 cyclization of the trans-humulyl cation leads to (E)-beta-caryophyllene. On the other hand, beta-elemene, 4,11-selinadiene, beta-selinene and alpha-selinene are derived from a 1,10 cyclization of (2E,6E)-FPP. A direct deprotonation of the intermediate (E,E)-germacradienyl cation results in germacrene A. beta-Elemene is the heat-induced Cope rearrangement product. A 2,7 cyclization of the (E,E)-germacradienyl cation is followed by deprotonation yields 4,11-selinadiene. Finally, a hydride shift, followed by a 2,7 cyclization of the (E,E)-germacradienyl cation and deprotonation leads to beta-selinene and alpha-selinene. Therefore DELTA6-protoilludene synthases are capable of catalyzing simultaneously a 1,10- and a 1,11-cyclization in the presence of an alternative metal ion) [Stereum hirsutum]; metabolism (in the presence of Ca2+, DELTA6-protoilludene synthases catalyze diverse cyclization reactions. DELTA6-Protoilludene and (E)-beta-caryophyllene result from a 1,11 cyclization of (2E,6E)-farnesyl diphosphate ((2E,6E)-FPP) following metal ion mediated ionization. The intermediate trans-humulyl cation may undergo a hydride shift followed by two cyclizations and a deprotonation to yield DELTA6-protoilludene. Alternatively, a direct 2,10-cyclization of the trans-humulyl cation leads to (E)-beta-caryophyllene. On the other hand, beta-elemene, 4,11-selinadiene, beta-selinene and alpha-selinene are derived from a 1,10 cyclization of (2E,6E)-FPP. A direct deprotonation of the intermediate (E,E)-germacradienyl cation results in germacrene A. beta-Elemene is the heat-induced Cope rearrangement product. A 2,7 cyclization of the (E,E)-germacradienyl cation is followed by deprotonation yields 4,11-selinadiene. Finally, a hydride shift, followed by a 2,7 cyclization of the (E,E)-germacradienyl cation and deprotonation leads to beta-selinene and alpha-selinene. Therefore DELTA6-protoilludene synthases are capable of catalyzing simultaneously a 1,10- and a 1,11-cyclization in the presence of an alternative metal ion) [Stereum hirsutum]
Variants: A159E (site-directed mutagenesis of Omp7, compared to wild-type, the mutant shows moderate reduction of activity with Mg2+ and Mn2+, slight to moderate reduction with Co2+, slightly reduced activity with Ni2+, and strong reduction of activity with Ca2+) [Omphalotus olearius]; D111A (site-directed mutagenesis of Stehi73029, compared to wild-type, the mutant shows moderately reduced activity with Mg2+, slight to moderate reduction of activity with Mn2+, strong reduction of activity with Co2+, and no activity with Ca2+ and Ni2+) [Stereum hirsutum]; E117A (site-directed mutagenesis of Stehi73029, compared to wild-type, the mutant shows slight to moderate reduction of activity with Mg2+, strongly reduced activity with Ca2+ and Mn2+, very strong reduction of activity with Co2+, and no activity with Ni2+) [Stereum hirsutum]; E164A (site-directed mutagenesis of Stehi73029, compared to wild-type, the mutant shows moderate reduction of activity with Mg2+, strong reduction with Ca2+, Co2+, and Mn2+, and very strong reduction with Ni2+) [Stereum hirsutum]; E187A (site-directed mutagenesis of Stehi73029, compared to wild-type, the mutant shows slight to moderate reduction of activity with Mg2+, and no activity with Ca2+, Mn2+, Ni2+, and Co2+) [Stereum hirsutum]; E53A (site-directed mutagenesis of Stehi73029, compared to wild-type, the mutant shows slight reduction of activity with Mg2+, moderately reduced activity with Ca2+ and Mn2+, and no activity with Ni2+ and Co2+) [Stereum hirsutum]; S93E/A159E (site-directed mutagenesis of Omp7, compared to wild-type, the mutant shows moderate reduction of activity with Co2+, Mg2+, and Mn2+, slightly reduced activity with Ni2+, and strong reduction of activity with Ca2+) [Omphalotus olearius]; T165A (site-directed mutagenesis of Omp6, compared to wild-type, the mutant shows moderate reduction of activity with Mg2+ and Ni2+, slight to moderate reduction with Co2+, slightly reduced activity with Mn2+, and very strong reduction of activity with Ca2+) [Omphalotus olearius]
pH optimum: 7.5 (assay at) [Omphalotus olearius, Stereum hirsutum]
Temperature optimum: 22 °C (assay at room temperature) [Omphalotus olearius, Stereum hirsutum]
Cloning: recombinant expression of His6-tagged Stehi25180 enzyme in Escherichia coli [Stereum hirsutum]; recombinant expression of His6-tagged Stehi64702 enzyme in Escherichia coli [Stereum hirsutum]; recombinant expression of wild-type and mutant His6-tagged Omp6 enzymes in Escherichia coli [Omphalotus olearius]; recombinant expression of wild-type and mutant His6-tagged Omp7 enzymes in Escherichia coli [Omphalotus olearius]; recombinant expression of wild-type and mutant His6-tagged Stehi73029 enzymes in Escherichia coli [Stereum hirsutum]
Purification: recombinant His6-tagged Stehi25180 enzyme from Escherichia coli by affinity chromatography and dialysis against EDTA to eliminate metal ions [Stereum hirsutum]; recombinant His6-tagged Stehi64702 enzyme from Escherichia coli by affinity chromatography and dialysis against EDTA to eliminate metal ions [Stereum hirsutum]; recombinant wild-type and mutant His6-tagged Omp6 enzymes from Escherichia coli by affinity chromatography and dialysis against EDTA to eliminate metal ions [Omphalotus olearius]; recombinant wild-type and mutant His6-tagged Omp7 enzymes from Escherichia coli by affinity chromatography and dialysis against EDTA to eliminate metal ions [Omphalotus olearius]; recombinant wild-type and mutant His6-tagged Stehi73029 enzymes from Escherichia coli by affinity chromatography and dialysis against EDTA to eliminate metal ions [Stereum hirsutum]
Names used: DELTA6-protoilludene sesquiterpene synthase [Omphalotus olearius, Stereum hirsutum]; Omp6 [Omphalotus olearius]; OMP7 [Omphalotus olearius]; Stehi25180 [Stereum hirsutum]; Stehi64702 [Stereum hirsutum]; Stehi73029 [Stereum hirsutum]

Ichinose, H.; Kitaoka, T. Insight into metabolic diversity of the brown-rot basidiomycete Postia placenta responsible for sesquiterpene biosynthesis semi-comprehensive screening of cytochrome P450 monooxygenase involved in protoilludene metabolism (2018), Microb. Biotechnol., 11, 952-965 .
Organisms: Postia placenta
Natural substrates and products: (2E,6E)-farnesyl diphosphate -> DELTA6-protoilludene + diphosphate
Substrates and products: PpSTS-08 product formation is identified by GC-MS and NMR analysis
Function: metabolism (the three cytochrome P450 monooxygenases CYP5344B1, CYP5348E1, and CYP5348J3 show substantial activities against DELTA6-protoilludene catalyzing the hydroxylation reaction of DELTA6-protoilludene to produce DELTA6-protoilludene-8-ol and DELTA6-protoilludene-5-ol)
Variants: coexpression of protoilludene synthase PpSTS-08 and diverse PpCYPs in Saccharomyces cerevisiae by chromosomal integration of the PpSTS-08 expression cassette and subsequent transformation with expression plasmids of 184 PpCYPs previously constructed resulting in 184 distinct transformants that give simultaneous expression of PpSTS-08 with each of the PpCYPs
Cloning: PpSTS-08, coexpression of protoilludene synthase PpSTS-08 and diverse PpCYPs in Saccharomyces cerevisiae by chromosomal integration of the PpSTS-08 expression cassette and subsequent transformation with expression plasmids of 184 PpCYPs previously constructed resulting in 184 distinct transformants that give simultaneous expression of PpSTS-08 with each of the PpCYPs
Names used: PpSTS-08; protoilludene synthase

Yang, L.; Wang, C.; Zhou, J.; Kim, S. Combinatorial engineering of hybrid mevalonate pathways in Escherichia coli for protoilludene production (2016), Microb. Cell Fact., 15, 14 .
Organisms: Omphalotus olearius
Natural substrates and products: (2E,6E)-farnesyl diphosphate -> DELTA6-protoilludene + diphosphate
Substrates and products: product formation is identified and quantified by GC-MS analysis
Variants: protoilludene is successfully produced in Escherichia coli by overexpression of a hybrid exogenous mevalonate pathway, endogenous farnesyl diphosphate synthase (IspA), and protoilludene synthase (OMP7) of Omphalotus olearius
Cloning: gene OMP7, functional overexpression of codon-optimized gene in Escherichia coli strain DH5alpha, coexpression with Escherichia coli farnesyl diphosphate synthase IspA
Application: synthesis (protoilludene is a valuable sesquiterpene and serves as a precursor for several medicinal compounds and antimicrobial chemicals. It can be synthesized by heterologous overexpression of protoilludene synthase in Escherichia coli with coexpression of mevalonate or methylerythritol-phosphate pathway enzymes, and farnesyl diphosphate synthase as a cell factory for protoilludene production)
Names used: OMP7; protoilludene synthase